Relations of Homo sapiens SLC24A3 in Recon X, through Pathway Commons
The pairs below are inferred automatically from reactions and complexes. Any citations are for those, not for the pair itself.

SLC24A3 catalyses a step that follows the step catalysed by ATP1A1 [PMID 2430951, 2477373, 2559024, 2838329, 8798450, 8833915 and 19 more]; ATP1A2 [PMID 2430951, 2477373, 2559024, 2838329, 8798450, 8833915 and 19 more]; ATP1A3 [PMID 2430951, 2477373, 2559024, 2838329, 8798450, 8833915 and 19 more]; ATP1A4 [PMID 2430951, 2477373, 2559024, 2838329, 8798450, 8833915 and 19 more]; ATP1B1 [PMID 2430951, 2477373, 2559024, 2838329, 8798450, 8833915 and 19 more]; ATP1B2 [PMID 2430951, 2477373, 2559024, 2838329, 8798450, 8833915 and 19 more]; ATP1B3 [PMID 2430951, 2477373, 2559024, 2838329, 8798450, 8833915 and 19 more]; ATP1B4 [PMID 8833915, 9159180, 9478004, 10456317, 10484410, 10662833 and 3 more]; ATP2B1 [PMID 1309948, 2457808, 2844759, 5961668, 6218823, 7876199 and 60 more]; ATP2B3 [PMID 1309948, 2457808, 2844759, 5961668, 6218823, 7876199 and 60 more]; ATP2B4 [PMID 1309948, 2457808, 2844759, 5961668, 6218823, 7876199 and 60 more]; ATP4A [PMID 1656976, 2160952, 7900835, 8045293, 9478004, 9856482 and 7 more]; ATP4B [PMID 1656976, 2160952, 7900835, 8045293, 9478004, 9856482 and 7 more]; CLTRN [PMID 9478004, 10484410, 10662833, 11294880, 12379639, 14770312 and 5 more]; RRM1 [PMID 1324004, 2206910, 9478004, 10484410, 10662833, 11294880 and 8 more]; RRM2 [PMID 1324004, 2206910, 9478004, 10484410, 10662833, 11294880 and 8 more]; RRM2B [PMID 1324004, 2206910, 9478004, 10484410, 10662833, 11294880 and 8 more]; SLC10A2 [PMID 6469982, 7592981, 8132774, 9109432, 9478004, 10484410 and 6 more]; SLC12A1 [PMID 7629105, 8640224, 9478004, 9856482, 10484410, 10617769 and 8 more]; SLC12A3 [PMID 8528245, 8670281, 8812482, 9478004, 10484410, 10662833 and 4 more]; SLC12A4 [PMID 8663127, 9478004, 10187864, 10347194, 10484410, 10600773 and 7 more]; SLC12A5 [PMID 8663127, 9478004, 10187864, 10347194, 10484410, 10600773 and 7 more]; SLC12A6 [PMID 8663127, 9478004, 10187864, 10347194, 10484410, 10600773 and 7 more]; SLC12A7 [PMID 8663127, 9478004, 10187864, 10347194, 10484410, 10600773 and 7 more]; SLC13A1 [PMID 9478004, 10484410, 10662833, 10811962, 11161786, 11294880 and 2 more].
SLC24A3 catalyses a step that follows the step catalysed by SLC13A2 [PMID 8946005, 8967342, 9478004, 10484410, 10662833, 11294880 and 4 more]; SLC13A3 [PMID 9478004, 10099705, 10484410, 10662833, 10794676, 11294880 and 2 more]; SLC13A4 [PMID 9478004, 10484410, 10535998, 10662833, 11294880, 12379639 and 2 more]; SLC13A5 [PMID 8946005, 8967342, 9478004, 10484410, 10662833, 11294880 and 4 more]; SLC17A1 [PMID 8815811, 9478004, 10484410, 10662833, 11294880, 12379639 and 4 more]; SLC17A2 [PMID 8815811, 9478004, 10484410, 10662833, 11294880, 12379639 and 4 more]; SLC17A3 [PMID 8815811, 9478004, 10484410, 10662833, 11294880, 12379639 and 4 more]; SLC17A4 [PMID 8815811, 9478004, 10484410, 10662833, 11294880, 12379639 and 4 more]; SLC1A1 [PMID 7914198, 9478004, 10484410, 10662833, 11294880, 12379639 and 2 more]; SLC1A2 [PMID 7521911, 9478004, 10484410, 10662833, 11294880, 12379639 and 2 more]; SLC1A4 [PMID 9478004, 10484410, 10662833, 11294880, 11824937, 12379639 and 3 more]; SLC1A5 [PMID 8702519, 9478004, 10484410, 10662833, 11294880, 12379639 and 2 more]; SLC1A6 [PMID 9478004, 10484410, 10662833, 11294880, 12379639, 14530974 and 1 more]; SLC1A7 [PMID 9478004, 10484410, 10662833, 11294880, 12379639, 14530974 and 1 more]; SLC20A1 [PMID 8041748, 8815811, 9478004, 10484410, 10662833, 11294880 and 6 more]; SLC22A5 [PMID 9478004, 10484410, 10662833, 10747860, 10891391, 10930503 and 7 more]; SLC23A1 [PMID 9478004, 10471399, 10484410, 10556483, 10556521, 10631088 and 8 more]; SLC24A2 [PMID 9478004, 10484410, 10662833, 11294880, 12379639, 14770312]; SLC25A20 [PMID 9478004, 10484410, 10662833, 10823827, 11294880, 12379639 and 1 more]; SLC27A2 [PMID 9478004, 10479480, 10484410, 10662833, 11294880, 12379639 and 3 more]; SLC27A3 [PMID 9478004, 9878842, 10484410, 10662833, 11294880, 12379639 and 3 more]; SLC27A4 [PMID 9478004, 9878842, 10484410, 10662833, 11294880, 12379639 and 3 more]; SLC27A5 [PMID 9478004, 10479480, 10484410, 10662833, 11294880, 12379639 and 3 more]; SLC28A2 [PMID 9435697, 9478004, 10484410, 10662833, 11294880, 12379639 and 2 more]; SLC28A3 [PMID 9478004, 10484410, 10662833, 11294880, 12379639, 12856181 and 1 more].
SLC24A3 catalyses a step that follows the step catalysed by SLC34A2 [PMID 8815811, 9478004, 10484410, 10610722, 10662833, 11294880 and 7 more]; SLC34A3 [PMID 8815811, 9478004, 10484410, 10662833, 11294880, 12379639 and 4 more]; SLC38A1 [PMID 1348489, 1376926, 7534987, 8954799, 9478004, 10391915 and 15 more]; SLC38A2 [PMID 1348489, 7534987, 8954799, 9478004, 10484410, 10662833 and 13 more]; SLC38A3 [PMID 9478004, 10484410, 10662833, 10823827, 11294880, 12379639 and 3 more]; SLC38A4 [PMID 1348489, 1376926, 7534987, 8954799, 9478004, 10391915 and 15 more]; SLC38A5 [PMID 9478004, 10484410, 10662833, 10823827, 11294880, 12379639 and 3 more]; SLC3A1 [PMID 9478004, 10484410, 10662833, 11294880, 12379639, 14770310 and 1 more]; SLC3A2 [PMID 1348489, 1376926, 7534987, 8954799, 9478004, 10391915 and 15 more]; SLC4A10 [PMID 9478004, 10484410, 10662833, 11294880, 12379639, 14722772 and 1 more]; SLC4A7 [PMID 9235899, 9478004, 9651366, 9856482, 10347222, 10362779 and 15 more]; SLC4A8 [PMID 9478004, 10484410, 10662833, 11133997, 11294880, 12379639 and 2 more]; SLC5A1 [PMID 1372904, 2490366, 7537337, 7789985, 8063771, 8559252 and 16 more]; SLC5A10 [PMID 1372904, 1415574, 7537337, 7789985, 8282810, 9478004 and 9 more]; SLC5A11 [PMID 1372904, 7537337, 7789985, 9478004, 10484410, 10662833 and 7 more]; SLC5A12 [PMID 1372904, 1415574, 7537337, 7789985, 8282810, 9478004 and 9 more]; SLC5A2 [PMID 1372904, 1415574, 7537337, 7789985, 8282810, 9478004 and 9 more]; SLC5A3 [PMID 1372904, 1415574, 2490366, 7537337, 7789985, 8063771 and 20 more]; SLC5A5 [PMID 1372904, 2490366, 7537337, 7789985, 8063771, 8559252 and 14 more]; SLC5A7 [PMID 9478004, 10484410, 10662833, 11027560, 11068039, 11294880 and 3 more]; SLC5A9 [PMID 1372904, 1415574, 7537337, 7789985, 8282810, 9478004 and 10 more]; SLC6A1 [PMID 9478004, 10484410, 10662833, 11294880, 12379639, 12719981 and 1 more]; SLC6A11 [PMID 9478004, 10484410, 10662833, 11294880, 12379639, 12719981 and 1 more]; SLC6A12 [PMID 9478004, 10484410, 10662833, 11294880, 12379639, 12719981 and 1 more]; SLC6A13 [PMID 9478004, 10484410, 10662833, 11294880, 12379639, 12719981 and 1 more].
SLC24A3 catalyses a step that follows the step catalysed by SLC6A14 [PMID 1348489, 1376926, 7534987, 8954799, 9478004, 10391915 and 18 more]; SLC6A2 [PMID 9478004, 10484410, 10662833, 11294880, 12379639, 12719981 and 1 more]; SLC6A20 [PMID 9478004, 10484410, 10662833, 11294880, 12379639, 14770312 and 5 more]; SLC6A3 [PMID 9478004, 10484410, 10662833, 11294880, 12379639, 12719981 and 1 more]; SLC6A4 [PMID 9478004, 10484410, 10662833, 11294880, 12379639, 12719981 and 1 more]; SLC6A5 [PMID 9478004, 10484410, 10662833, 11294880, 12379639, 12719981 and 1 more]; SLC6A6 [PMID 1324004, 2206910, 8010975, 9478004, 10484410, 10662833 and 8 more]; SLC6A7 [PMID 9478004, 10484410, 10662833, 11294880, 12379639, 12719981 and 1 more]; SLC6A8 [PMID 7953292, 9478004, 10484410, 10662833, 11294880, 12379639 and 2 more]; SLC7A1 [PMID 1348489, 1376926, 7534987, 8954799, 9478004, 10391915 and 15 more]; SLC7A2 [PMID 1348489, 1376926, 7534987, 8954799, 9478004, 10391915 and 15 more]; SLC7A3 [PMID 1348489, 1376926, 7534987, 8954799, 9478004, 10391915 and 15 more]; SLC7A5 [PMID 9478004, 10484410, 10662833, 11294880, 12379639, 14770309 and 2 more]; SLC7A6 [PMID 9478004, 10484410, 10662833, 11294880, 11546643, 12379639 and 4 more]; SLC7A7 [PMID 9478004, 10484410, 10662833, 11294880, 11546643, 12379639 and 3 more]; SLC7A9 [PMID 9478004, 10484410, 10662833, 11294880, 12379639, 12811560 and 1 more]; SLC8A2 [PMID 2484986, 9478004, 10484410, 10662833, 11294880, 12379639 and 2 more]; SLC9A1 [PMID 2536298, 2581505, 7631746, 7759094, 8199403, 8595899 and 9 more]; SLC9A2 [PMID 2536298, 2581505, 7631746, 7759094, 8199403, 8595899 and 9 more]; SLC9A3 [PMID 2536298, 2581505, 7631746, 7759094, 8199403, 8595899 and 9 more]; SLC9A4 [PMID 2536298, 2581505, 7631746, 7759094, 8199403, 8595899 and 9 more]; SLC9A7 [PMID 9478004, 10484410, 10662833, 11279194, 11294880, 12379639 and 2 more]; SLC9A8 [PMID 9478004, 10484410, 10662833, 11279194, 11294880, 12379639 and 2 more].
SLC24A3 catalyses a step that precedes the step catalysed by ATP1A1 [PMID 2430951, 2477373, 2559024, 2838329, 8798450, 8833915 and 19 more]; ATP1A2 [PMID 2430951, 2477373, 2559024, 2838329, 8798450, 8833915 and 19 more]; ATP1A3 [PMID 2430951, 2477373, 2559024, 2838329, 8798450, 8833915 and 19 more]; ATP1A4 [PMID 2430951, 2477373, 2559024, 2838329, 8798450, 8833915 and 19 more]; ATP1B1 [PMID 2430951, 2477373, 2559024, 2838329, 8798450, 8833915 and 19 more]; ATP1B2 [PMID 2430951, 2477373, 2559024, 2838329, 8798450, 8833915 and 19 more]; ATP1B3 [PMID 2430951, 2477373, 2559024, 2838329, 8798450, 8833915 and 19 more]; ATP1B4 [PMID 8833915, 9159180, 9478004, 10456317, 10484410, 10662833 and 3 more]; ATP2B1 [PMID 1309948, 2457808, 2844759, 5961668, 6218823, 7876199 and 60 more]; ATP2B3 [PMID 1309948, 2457808, 2844759, 5961668, 6218823, 7876199 and 60 more]; ATP2B4 [PMID 1309948, 2457808, 2844759, 5961668, 6218823, 7876199 and 60 more]; ATP4A [PMID 1656976, 2160952, 7900835, 8045293, 9478004, 9856482 and 7 more]; ATP4B [PMID 1656976, 2160952, 7900835, 8045293, 9478004, 9856482 and 7 more]; CLTRN [PMID 9478004, 10484410, 10662833, 11294880, 12379639, 14770312 and 5 more]; RRM1 [PMID 1324004, 2206910, 9478004, 10484410, 10662833, 11294880 and 8 more]; RRM2 [PMID 1324004, 2206910, 9478004, 10484410, 10662833, 11294880 and 8 more]; RRM2B [PMID 1324004, 2206910, 9478004, 10484410, 10662833, 11294880 and 8 more]; SLC10A2 [PMID 6469982, 7592981, 8132774, 9109432, 9478004, 10484410 and 6 more]; SLC12A1 [PMID 7629105, 8640224, 9355073, 9478004, 9585600, 9856482 and 10 more]; SLC12A3 [PMID 8528245, 8670281, 8812482, 9478004, 10484410, 10662833 and 4 more]; SLC12A4 [PMID 8663127, 9478004, 10187864, 10347194, 10484410, 10600773 and 7 more]; SLC12A5 [PMID 8663127, 9478004, 10187864, 10347194, 10484410, 10600773 and 7 more]; SLC12A6 [PMID 8663127, 9478004, 10187864, 10347194, 10484410, 10600773 and 7 more]; SLC12A7 [PMID 8663127, 9478004, 10187864, 10347194, 10484410, 10600773 and 7 more]; SLC13A1 [PMID 9478004, 10484410, 10662833, 10811962, 11161786, 11294880 and 2 more].
SLC24A3 catalyses a step that precedes the step catalysed by SLC13A2 [PMID 8946005, 8967342, 9478004, 10484410, 10662833, 11294880 and 4 more]; SLC13A3 [PMID 9478004, 10099705, 10484410, 10662833, 10794676, 11294880 and 2 more]; SLC13A4 [PMID 9478004, 10484410, 10535998, 10662833, 11294880, 12379639 and 2 more]; SLC13A5 [PMID 8946005, 8967342, 9478004, 10484410, 10662833, 11294880 and 4 more]; SLC17A1 [PMID 8815811, 9478004, 10484410, 10662833, 11294880, 12379639 and 4 more]; SLC17A2 [PMID 8815811, 9478004, 10484410, 10662833, 11294880, 12379639 and 4 more]; SLC17A3 [PMID 8815811, 9478004, 9856482, 10484410, 10662833, 11294880 and 8 more]; SLC17A4 [PMID 8815811, 9478004, 10484410, 10662833, 11294880, 12379639 and 4 more]; SLC1A1 [PMID 7914198, 9478004, 10484410, 10662833, 11294880, 12379639 and 2 more]; SLC1A2 [PMID 7521911, 9478004, 10484410, 10662833, 11294880, 12379639 and 2 more]; SLC1A4 [PMID 9478004, 10484410, 10662833, 11294880, 11824937, 12379639 and 3 more]; SLC1A5 [PMID 8702519, 9478004, 10484410, 10662833, 11294880, 12379639 and 2 more]; SLC1A6 [PMID 9478004, 10484410, 10662833, 11294880, 12379639, 14530974 and 1 more]; SLC1A7 [PMID 9478004, 10484410, 10662833, 11294880, 12379639, 14530974 and 1 more]; SLC20A1 [PMID 8041748, 8815811, 9478004, 10484410, 10662833, 11294880 and 6 more]; SLC22A5 [PMID 9478004, 10484410, 10662833, 10747860, 10891391, 10930503 and 7 more]; SLC23A1 [PMID 9478004, 10471399, 10484410, 10556483, 10556521, 10631088 and 8 more]; SLC24A2 [PMID 9478004, 10484410, 10662833, 11294880, 12379639, 14770312]; SLC25A20 [PMID 9478004, 10484410, 10662833, 10823827, 11294880, 12379639 and 1 more]; SLC27A2 [PMID 9478004, 10479480, 10484410, 10662833, 11294880, 12379639 and 3 more]; SLC27A3 [PMID 9478004, 9878842, 10484410, 10662833, 11294880, 12379639 and 3 more]; SLC27A4 [PMID 9478004, 9878842, 10484410, 10662833, 11294880, 12379639 and 3 more]; SLC27A5 [PMID 9478004, 10479480, 10484410, 10662833, 11294880, 12379639 and 3 more]; SLC28A2 [PMID 9435697, 9478004, 10484410, 10662833, 11294880, 12379639 and 2 more]; SLC28A3 [PMID 9478004, 10484410, 10662833, 11294880, 12379639, 12856181 and 1 more].
SLC24A3 catalyses a step that precedes the step catalysed by SLC34A2 [PMID 8815811, 9478004, 10484410, 10610722, 10662833, 11294880 and 7 more]; SLC34A3 [PMID 8815811, 9478004, 10484410, 10662833, 11294880, 12379639 and 4 more]; SLC38A1 [PMID 1348489, 1376926, 7534987, 8954799, 9478004, 10391915 and 15 more]; SLC38A2 [PMID 1348489, 7534987, 8954799, 9478004, 10484410, 10662833 and 13 more]; SLC38A3 [PMID 9478004, 10484410, 10662833, 10823827, 11294880, 12379639 and 3 more]; SLC38A4 [PMID 1348489, 1376926, 7534987, 8954799, 9478004, 10391915 and 15 more]; SLC38A5 [PMID 9478004, 10484410, 10662833, 10823827, 11294880, 12379639 and 3 more]; SLC3A1 [PMID 9478004, 10484410, 10662833, 11294880, 12379639, 14770310 and 1 more]; SLC3A2 [PMID 1348489, 1376926, 7534987, 8954799, 9478004, 10391915 and 15 more]; SLC4A10 [PMID 9478004, 10484410, 10662833, 11294880, 12379639, 14722772 and 1 more]; SLC4A7 [PMID 9235899, 9478004, 9651366, 9856482, 10347222, 10362779 and 15 more]; SLC4A8 [PMID 9478004, 10484410, 10662833, 11133997, 11294880, 12379639 and 2 more]; SLC5A1 [PMID 1372904, 2490366, 7537337, 7789985, 8063771, 8559252 and 16 more]; SLC5A10 [PMID 1372904, 1415574, 7537337, 7789985, 8282810, 9478004 and 9 more]; SLC5A11 [PMID 1372904, 7537337, 7789985, 9478004, 10484410, 10662833 and 7 more]; SLC5A12 [PMID 1372904, 1415574, 7537337, 7789985, 8282810, 9478004 and 9 more]; SLC5A2 [PMID 1372904, 1415574, 7537337, 7789985, 8282810, 9478004 and 9 more]; SLC5A3 [PMID 1372904, 1415574, 2490366, 7537337, 7789985, 8063771 and 20 more]; SLC5A5 [PMID 1372904, 2490366, 7537337, 7789985, 8063771, 8559252 and 14 more]; SLC5A7 [PMID 9478004, 10484410, 10662833, 11027560, 11068039, 11294880 and 3 more]; SLC5A9 [PMID 1372904, 1415574, 7537337, 7789985, 8282810, 9478004 and 10 more]; SLC6A1 [PMID 9478004, 10484410, 10662833, 11294880, 12379639, 12719981 and 1 more]; SLC6A11 [PMID 9478004, 10484410, 10662833, 11294880, 12379639, 12719981 and 1 more]; SLC6A12 [PMID 9478004, 10484410, 10662833, 11294880, 12379639, 12719981 and 1 more]; SLC6A13 [PMID 9478004, 10484410, 10662833, 11294880, 12379639, 12719981 and 1 more].
SLC24A3 catalyses a step that precedes the step catalysed by SLC6A14 [PMID 1348489, 1376926, 7534987, 8954799, 9478004, 10391915 and 18 more]; SLC6A2 [PMID 9478004, 10484410, 10662833, 11294880, 12379639, 12719981 and 1 more]; SLC6A20 [PMID 9478004, 10484410, 10662833, 11294880, 12379639, 14770312 and 5 more]; SLC6A3 [PMID 9478004, 10484410, 10662833, 11294880, 12379639, 12719981 and 1 more]; SLC6A4 [PMID 9478004, 10484410, 10662833, 11294880, 12379639, 12719981 and 1 more]; SLC6A5 [PMID 9478004, 10484410, 10662833, 11294880, 12379639, 12719981 and 1 more]; SLC6A6 [PMID 1324004, 2206910, 8010975, 9478004, 10484410, 10662833 and 8 more]; SLC6A7 [PMID 9478004, 10484410, 10662833, 11294880, 12379639, 12719981 and 1 more]; SLC6A8 [PMID 7953292, 9478004, 10484410, 10662833, 11294880, 12379639 and 2 more]; SLC7A1 [PMID 1348489, 1376926, 7534987, 8954799, 9478004, 10391915 and 15 more]; SLC7A2 [PMID 1348489, 1376926, 7534987, 8954799, 9478004, 10391915 and 15 more]; SLC7A3 [PMID 1348489, 1376926, 7534987, 8954799, 9478004, 10391915 and 15 more]; SLC7A5 [PMID 9478004, 10484410, 10662833, 11294880, 12379639, 14770309 and 2 more]; SLC7A6 [PMID 9478004, 10484410, 10662833, 11294880, 11546643, 12379639 and 4 more]; SLC7A7 [PMID 9478004, 10484410, 10662833, 11294880, 11546643, 12379639 and 3 more]; SLC7A9 [PMID 9478004, 10484410, 10662833, 11294880, 12379639, 12811560 and 1 more]; SLC8A2 [PMID 2484986, 9478004, 10484410, 10662833, 11294880, 12379639 and 2 more]; SLC9A1 [PMID 2536298, 2581505, 7631746, 7759094, 8199403, 8595899 and 9 more]; SLC9A2 [PMID 2536298, 2581505, 7631746, 7759094, 8199403, 8595899 and 9 more]; SLC9A3 [PMID 2536298, 2581505, 7631746, 7759094, 8199403, 8595899 and 9 more]; SLC9A4 [PMID 2536298, 2581505, 7631746, 7759094, 8199403, 8595899 and 9 more]; SLC9A7 [PMID 9478004, 9856482, 10484410, 10662833, 11279194, 11294880 and 6 more]; SLC9A8 [PMID 9478004, 9856482, 10484410, 10662833, 11279194, 11294880 and 5 more].
SLC24A3 controls transport of the chemical Sodium [PMID 9478004, 10484410, 10662833, 11294880, 12379639, 14770312]; calcium(2+) [PMID 9478004, 9856482, 10484410, 10662833, 11294880, 12379639 and 3 more]; potassium(1+) [PMID 9478004, 9856482, 10484410, 10662833, 11294880, 12379639 and 3 more].